Complex: DLG5-MST1-MST2 complex
Species: Homo sapiens
Database: CORUM
Functions: establishment of cell polarity; regulation of hippo signaling
Cell line: HEK293T cells
Purification: coimmunoprecipitation
Reference: PMID 28087714

Subunits (3):
- DLG5 (discs large MAGUK scaffold protein 5): Disks large homolog 5
- STK3 (serine/threonine kinase 3): Serine/threonine-protein kinase 3
- STK4 (serine/threonine kinase 4): Serine/threonine-protein kinase 4
